Text mining of the figure suggests these Homo sapiens genes: ROCK1, FOSL2, TERF2IP, FOS, NMUR1, PRKCG, RHOD, ROCK2, FOSB, PRKCQ, MAP2K1, PRKCH, PRKCI, JUNB, JUND, MAP2K2, JUN, SLC2A1, PRKCD, PRKCZ, FOSL1, GJA1, PRKCE, NFKB1, PRKD3, BRAF, PRKCB, PRKCA

Caption: Schematics depicting potential mechanism(s) by which high glucose induces ECM glycoprotein synthesis via the activation of small GTPases, Ras or Rho, in diabetic nephropathy. Under high glucose conditions, PKC is activated which induces Rap1-GDP transition to Rap1-GTP, the activated form of small GTPase. This up-regulates the expression of ECM related genes in various cells of the kidney via B-Raf /MEK pathway. On the other hand, high glucose by activation of Rho/Rock signaling induces over-expression of transcription factor(s), such as NF-κB, AP-1 and p21, which are associated with increased fibronectin matrix protein synthesis and genes relevant to the process of EMT, ultimately leading to the progression of DN.
Paper: INSIGHTS INTO THE MECHANISMS INVOLVED IN THE EXPRESSION AND REGULATION OF EXTRACELLULAR MATRIX PROTEINS IN DIABETIC NEPHROPATHY. Chun Hu, et al. Curr Med Chem. ;22(24):2858-2870. PMC4863711, Figure 3
Pathway figure: Schematics depicting potential mechanism(s) by which high glucose induces ECM glycoprotein synthesis via the activation of small GTPases, Ras or Rho, in diabetic nephropathy
